2-methoxyestrone (cpd37310) in ModelSEED biochemistry

formula C19H24O3, charge 0; SMILES COc1cc2c(cc1O)CC[C@@H]1[C@@H]2CC[C@]2(C)C(=O)CC[C@@H]12; InChIKey WHEUWNKSCXYKBU-QPWUGHHJSA-N

Synonyms: 3=hydroxy-2-methoxyestra-1,3,5(10)-trien-17-one

ChEBI 1189

Formed in:
- S-Adenosyl-L-methionine + 2-Hydroxyestrone <=> S-Adenosyl-homocysteine + H+ + 2-methoxyestrone (rxn53420)
Consumed in:
- UDPglucuronate + 2-methoxyestrone <=> UDP + H+ + 2-Methoxyestrone 3-glucuronide (rxn53413)